Organism: Candida dubliniensis (strain CD36 / ATCC MYA-646 / CBS 7987 / NCPF 3949 / NRRL Y-17841) (Yeast)

Sub-pathway: L-methionine from S-methyl-5-thio-alpha-D-ribose 1-phosphate
Step 1 of 6: Methylthioribose-1-phosphate isomerase, gene MRI1, UniProt B9WAG5, EC 5.3.1.23
  5-(methylsulfanyl)-alpha-D-ribose 1-phosphate = 5-(methylsulfanyl)-D-ribulose 1-phosphate [RHEA:19989]
  Location: Cytoplasm. Nucleus
  Function: Catalyzes the interconversion of methylthioribose-1-phosphate (MTR-1-P) into methylthioribulose-1-phosphate (MTRu-1-P).
  Evidence for the pathway: by sequence model
Step 2 of 6: Methylthioribulose-1-phosphate dehydratase, gene MDE1, UniProt B9WHK1, EC 4.2.1.109
  5-(methylsulfanyl)-D-ribulose 1-phosphate = 5-methylsulfanyl-2,3-dioxopentyl phosphate + H2O [RHEA:15549]
  Cofactors: Zn(2+)
  Location: Cytoplasm
  Function: Catalyzes the dehydration of methylthioribulose-1-phosphate (MTRu-1-P) into 2,3-diketo-5-methylthiopentyl-1-phosphate (DK-MTP-1-P).
  Evidence for the pathway: by sequence model
Step 3 of 6: Enolase-phosphatase E1, gene UTR4, UniProt B9WAM8, EC 3.1.3.77
  5-methylsulfanyl-2,3-dioxopentyl phosphate + H2O = 1,2-dihydroxy-5-(methylsulfanyl)pent-1-en-3-one + phosphate [RHEA:21700]
  Cofactors: Mg(2+)
  Location: Cytoplasm. Nucleus
  Function: Bifunctional enzyme that catalyzes the enolization of 2,3-diketo-5-methylthiopentyl-1-phosphate (DK-MTP-1-P) into the intermediate 2-hydroxy-3-keto-5-methylthiopentenyl-1-phosphate (HK-MTPenyl-1-P), which is then dephosphorylated to form the acireductone 1,2-dihydroxy-3-keto-5-methylthiopentene (DHK-MTPene).
  Evidence for the pathway: by sequence model
Step 4 of 6: Enolase-phosphatase E1, gene UTR4, UniProt B9WAM8, EC 3.1.3.77
  5-methylsulfanyl-2,3-dioxopentyl phosphate + H2O = 1,2-dihydroxy-5-(methylsulfanyl)pent-1-en-3-one + phosphate [RHEA:21700]
  Cofactors: Mg(2+)
  Location: Cytoplasm. Nucleus
  Function: Bifunctional enzyme that catalyzes the enolization of 2,3-diketo-5-methylthiopentyl-1-phosphate (DK-MTP-1-P) into the intermediate 2-hydroxy-3-keto-5-methylthiopentenyl-1-phosphate (HK-MTPenyl-1-P), which is then dephosphorylated to form the acireductone 1,2-dihydroxy-3-keto-5-methylthiopentene (DHK-MTPene).
  Evidence for the pathway: by sequence model

Pathway: L-methionine biosynthesis via salvage pathway (amino-acid biosynthesis) in Candida dubliniensis (strain CD36 / ATCC MYA-646 / CBS 7987 / NCPF 3949 / NRRL Y-17841) (Yeast).
